Reaction: 4-Chloro-L-phenylalanine <-> NH3 + 4-Chloro-trans-cinnamate (SABIO-RK)

Petroselinum crispum: phenylalanine ammonia-lyase (EC 4.3.1.24).
  4-Chloro-L-phenylalanine => NH3 + 4-Chloro-trans-cinnamate; recombinant; pH 8.8, 30 °C; Km(4-Chloro-L-phenylalanine) 4.5e-05 M, concentration(4-Chloro-L-phenylalanine) 5e-05 to 0.01 M